Curated chemical-gene interactions, Comparative Toxicogenomics Database (part 4 of 12)
Organism: Homo sapiens

- [the compound results in increased abundance of Air Pollutants] which results in increased expression of C22ORF23 mRNA (PMID 38245732)
- [the compound results in increased abundance of Air Pollutants] which results in decreased expression of C2ORF69 mRNA (PMID 38245732)
- [the compound results in increased abundance of Air Pollutants] which results in increased expression of C2ORF74 mRNA (PMID 38245732)
- [the compound results in increased abundance of Air Pollutants] which results in increased expression of C2ORF81 mRNA (PMID 38245732)
- [the compound results in increased abundance of Air Pollutants] which results in decreased expression of C3 mRNA (PMID 38245732)
- [[Coal results in increased abundance of the compound] which results in increased abundance of Air Pollutants] which results in decreased expression of C3ORF80 mRNA (PMID 26468118)
- [[Coal results in increased abundance of the compound] which results in increased abundance of Air Pollutants] which results in decreased expression of C5ORF24 mRNA (PMID 26468118)
- [the compound results in increased abundance of Air Pollutants] which results in decreased expression of C5ORF24 mRNA (PMID 38245732)
- [the compound results in increased abundance of Air Pollutants] which results in increased expression of C6ORF118 mRNA (PMID 38245732)
- [the compound results in increased abundance of Air Pollutants] which results in increased expression of C6ORF52 mRNA (PMID 38245732)
- [[Coal results in increased abundance of the compound] which results in increased abundance of Air Pollutants] which results in increased expression of C7ORF25 mRNA (PMID 26468118)
- [the compound results in increased abundance of Air Pollutants] which results in increased expression of C7ORF57 mRNA (PMID 38245732)
- [[Coal results in increased abundance of the compound] which results in increased abundance of Air Pollutants] which results in increased expression of CA8 mRNA (PMID 26468118)
- [the compound results in increased abundance of Air Pollutants] which results in increased expression of CA9 mRNA (PMID 38245732)
- [the compound results in increased abundance of Air Pollutants] which results in increased expression of CABCOCO1 mRNA (PMID 38245732)
- [the compound results in increased abundance of Air Pollutants] which results in increased expression of CACTIN mRNA (PMID 38245732)
- [the compound results in increased abundance of Air Pollutants] which results in decreased expression of CALD1 mRNA (PMID 38245732)
- [the compound results in increased abundance of Air Pollutants] which results in increased expression of CALM1 mRNA (PMID 38245732)
- [the compound results in increased abundance of Air Pollutants] which results in increased expression of CALML3 mRNA (PMID 38245732)
- [the compound results in increased abundance of Air Pollutants] which results in increased expression of CALML4 mRNA (PMID 38245732)
- [the compound results in increased abundance of Air Pollutants] which results in decreased expression of CAMK2N1 mRNA (PMID 38245732)
- [the compound results in increased abundance of Air Pollutants] which results in decreased expression of CAPN13 mRNA (PMID 38245732)
- [the compound results in increased abundance of Air Pollutants] which results in increased expression of CAPS mRNA (PMID 38245732)
- [the compound results in increased abundance of Air Pollutants] which results in increased expression of CAPSL mRNA (PMID 38245732)
- [the compound results in increased abundance of Air Pollutants] which results in decreased expression of CARD9 mRNA (PMID 38245732)
- [the compound results in increased abundance of Air Pollutants] which results in decreased expression of CARNMT1 mRNA (PMID 38245732)
- [the compound results in increased abundance of Air Pollutants] which results in increased expression of CARS1 mRNA (PMID 38245732)
- [[Coal results in increased abundance of the compound] which results in increased abundance of Air Pollutants] which results in decreased expression of CASP3 mRNA (PMID 26468118)
- the compound analog results in increased cleavage of and results in increased activity of CASP3 protein (PMID 19394402)
- [the compound results in increased abundance of Air Pollutants] which results in increased expression of CASTOR3P mRNA (PMID 38245732)
- Acetylcysteine inhibits the reaction [the compound analog results in decreased activity of CAT protein] (PMID 28108387)
- CAT protein inhibits the reaction [the compound analog results in increased activity of PARP1 protein] (PMID 11217149)
- Selegiline inhibits the reaction [the compound analog results in decreased activity of CAT protein] (PMID 28108387)
- [the compound results in increased abundance of Air Pollutants] which results in increased expression of CATIP mRNA (PMID 38245732)
- [the compound results in increased abundance of Air Pollutants] which results in increased expression of CATSPERD mRNA (PMID 38245732)
- [the compound results in increased abundance of Air Pollutants] which results in decreased expression of CAV1 mRNA (PMID 38245732)
- [the compound results in increased abundance of Air Pollutants] which results in decreased expression of CAV2 mRNA (PMID 38245732)
- [the compound results in increased abundance of Air Pollutants] which results in decreased expression of CAVIN1 mRNA (PMID 38245732)
- [the compound results in increased abundance of Air Pollutants] which results in increased expression of CC2D2A mRNA (PMID 38245732)
- [the compound results in increased abundance of Air Pollutants] which results in increased expression of CCDC125 mRNA (PMID 38245732)
- [the compound results in increased abundance of Air Pollutants] which results in increased expression of CCDC13 mRNA (PMID 38245732)
- [the compound results in increased abundance of Air Pollutants] which results in increased expression of CCDC146 mRNA (PMID 38245732)
- [the compound results in increased abundance of Air Pollutants] which results in decreased expression of CCDC152 mRNA (PMID 38245732)
- [the compound results in increased abundance of Air Pollutants] which results in increased expression of CCDC157 mRNA (PMID 38245732)
- [the compound results in increased abundance of Air Pollutants] which results in increased expression of CCDC17 mRNA (PMID 38245732)
- [the compound results in increased abundance of Air Pollutants] which results in increased expression of CCDC170 mRNA (PMID 38245732)
- [[Coal results in increased abundance of the compound] which results in increased abundance of Air Pollutants] which results in increased expression of CCDC175 mRNA (PMID 26468118)
- [the compound results in increased abundance of Air Pollutants] which results in increased expression of CCDC180 mRNA (PMID 38245732)
- [the compound results in increased abundance of Air Pollutants] which results in increased expression of CCDC181 mRNA (PMID 38245732)
- [the compound results in increased abundance of Air Pollutants] which results in increased expression of CCDC30 mRNA (PMID 38245732)
- [the compound results in increased abundance of Air Pollutants] which results in increased expression of CCDC33 mRNA (PMID 38245732)
- [the compound results in increased abundance of Air Pollutants] which results in increased expression of CCDC34 mRNA (PMID 38245732)
- [the compound results in increased abundance of Air Pollutants] which results in increased expression of CCDC39 mRNA (PMID 38245732)
- [the compound results in increased abundance of Air Pollutants] which results in decreased expression of CCDC6 mRNA (PMID 38245732)
- [the compound results in increased abundance of Air Pollutants] which results in increased expression of CCDC74A mRNA (PMID 38245732)
- [the compound results in increased abundance of Air Pollutants] which results in increased expression of CCDC74B mRNA (PMID 38245732)
- [the compound results in increased abundance of Air Pollutants] which results in increased expression of CCDC78 mRNA (PMID 38245732)
- [the compound results in increased abundance of Air Pollutants] which results in increased expression of CCDC89 mRNA (PMID 38245732)
- [the compound results in increased abundance of Air Pollutants] which results in increased expression of CCL15 mRNA (PMID 38245732)
- [the compound results in increased abundance of Air Pollutants] which results in increased expression of CCN2 mRNA (PMID 38245732)
- Aspirin inhibits the reaction [the compound analog results in increased expression of CCND1 protein] (PMID 19207549)
- [the compound results in increased abundance of Air Pollutants] which results in decreased expression of CCND1 mRNA (PMID 38245732)
- [the compound results in increased abundance of Air Pollutants] which results in decreased expression of CCND2 mRNA (PMID 38245732)
- [[Coal results in increased abundance of the compound] which results in increased abundance of Air Pollutants] which results in decreased expression of CCNE2 mRNA (PMID 26468118)
- [the compound results in increased abundance of Air Pollutants] which results in increased expression of CCNO mRNA (PMID 38245732)
- [the compound results in increased abundance of Air Pollutants] which results in increased expression of CCP110 mRNA (PMID 38245732)
- [the compound results in increased abundance of Air Pollutants] which results in decreased expression of CCPG1 mRNA (PMID 38245732)
- [the compound results in increased abundance of Air Pollutants] which results in increased expression of CCT3 mRNA (PMID 38245732)
- [the compound results in increased abundance of Air Pollutants] which results in increased expression of CCT7 mRNA (PMID 38245732)
- [the compound results in increased abundance of Air Pollutants] which results in increased expression of CD164L2 mRNA (PMID 38245732)
- [the compound results in increased abundance of Air Pollutants] which results in increased expression of CD177 mRNA (PMID 38245732)
- Decitabine inhibits the reaction [the compound results in decreased expression of CD24 mRNA] (PMID 21095227)
- [the compound results in increased abundance of Air Pollutants] which results in increased expression of CD38 mRNA (PMID 38245732)
- HOTAIR mutant form inhibits the reaction [the compound analog results in increased expression of CD44 mRNA] (PMID 25447409)
- [the compound results in increased abundance of Air Pollutants] which results in decreased expression of CD47 mRNA (PMID 38245732)
- [the compound results in increased abundance of Air Pollutants] which results in increased expression of CD68 mRNA (PMID 38245732)
- [the compound results in increased abundance of Air Pollutants] which results in increased expression of CDC20 mRNA (PMID 38245732)
- [the compound results in increased abundance of Air Pollutants] which results in increased expression of CDC20B mRNA (PMID 38245732)
- [the compound results in increased abundance of Air Pollutants] which results in decreased expression of CDC42EP1 mRNA (PMID 38245732)
- Decitabine inhibits the reaction [the compound results in decreased expression of CDH1 mRNA] (PMID 21095227)
- HOTAIR mutant form inhibits the reaction [the compound analog results in decreased expression of CDH1 protein] (PMID 25447409)
- [the compound results in increased abundance of Air Pollutants] which results in increased expression of CDH13-AS2 mRNA (PMID 38245732)
- HOTAIR mutant form inhibits the reaction [the compound analog results in increased expression of CDH2 protein] (PMID 25447409)
- [the compound results in increased abundance of Air Pollutants] which results in increased expression of CDH26 mRNA (PMID 38245732)
- Decitabine inhibits the reaction [the compound results in decreased expression of CDH3 mRNA] (PMID 21095227)
- [the compound results in increased abundance of Air Pollutants] which results in increased expression of CDHR3 mRNA (PMID 38245732)
- [the compound results in increased abundance of Air Pollutants] which results in increased expression of CDHR4 mRNA (PMID 38245732)
- [the compound results in increased abundance of Air Pollutants] which results in decreased expression of CDIP1 mRNA (PMID 38245732)
- [the compound results in increased abundance of Air Pollutants] which results in decreased expression of CDK14 mRNA (PMID 38245732)
- [the compound results in increased abundance of Air Pollutants] which results in increased expression of CDK20 mRNA (PMID 38245732)
- [the compound results in increased abundance of Air Pollutants] which results in increased expression of CDK2AP2 mRNA (PMID 38245732)
- [the compound results in increased abundance of Air Pollutants] which results in increased expression of CDK5RAP3 mRNA (PMID 38245732)
- [the compound results in increased abundance of Air Pollutants] which results in decreased expression of CDK6 mRNA (PMID 38245732)
- EZH2 mutant form inhibits the reaction [HOTAIR mRNA inhibits the reaction [the compound analog results in increased expression of CDKN1A protein]] (PMID 26506537)
- EZH2 mutant form inhibits the reaction [the compound analog results in decreased expression of CDKN1A protein] (PMID 26506537)
- HOTAIR mRNA inhibits the reaction [the compound analog results in increased expression of CDKN1A protein] (PMID 26506537)
- HOTAIR mutant form inhibits the reaction [the compound analog results in decreased expression of CDKN1A protein] (PMID 26506537)
- [the compound results in increased abundance of Air Pollutants] which results in increased expression of CDKN1C mRNA (PMID 38245732)
- [the compound results in increased abundance of Air Pollutants] which results in increased expression of CDT1 mRNA (PMID 38245732)
- [the compound results in increased abundance of Air Pollutants] which results in increased expression of CEACAM5 mRNA (PMID 38245732)
- [[Coal results in increased abundance of the compound] which results in increased abundance of Air Pollutants] which results in decreased expression of CENPC1 mRNA (PMID 26468118)
- [the compound results in increased abundance of Air Pollutants] which results in increased expression of CENPM mRNA (PMID 38245732)
- [the compound results in increased abundance of Air Pollutants] which results in increased expression of CENPS mRNA (PMID 38245732)
- [the compound results in increased abundance of Air Pollutants] which results in increased expression of CENPS-CORT mRNA (PMID 38245732)
- [the compound results in increased abundance of Air Pollutants] which results in increased expression of CEP126 mRNA (PMID 38245732)
- [the compound results in increased abundance of Air Pollutants] which results in increased expression of CEP19 mRNA (PMID 38245732)
- [[Coal results in increased abundance of the compound] which results in increased abundance of Air Pollutants] which results in decreased expression of CEP20 mRNA (PMID 26468118)
- [the compound results in increased abundance of Air Pollutants] which results in increased expression of CEP41 mRNA (PMID 38245732)
- [the compound results in increased abundance of Air Pollutants] which results in increased expression of CEP95 mRNA (PMID 38245732)
- [the compound results in increased abundance of Air Pollutants] which results in increased expression of CERKL mRNA (PMID 38245732)
- [the compound results in increased abundance of Air Pollutants] which results in increased expression of CETN2 mRNA (PMID 38245732)
- [the compound results in increased abundance of Air Pollutants] which results in increased expression of CFAP100 mRNA (PMID 38245732)
- [the compound results in increased abundance of Air Pollutants] which results in increased expression of CFAP107 mRNA (PMID 38245732)
- [the compound results in increased abundance of Air Pollutants] which results in increased expression of CFAP119 mRNA (PMID 38245732)
- [the compound results in increased abundance of Air Pollutants] which results in increased expression of CFAP126 mRNA (PMID 38245732)
- [the compound results in increased abundance of Air Pollutants] which results in increased expression of CFAP141 mRNA (PMID 38245732)
- [the compound results in increased abundance of Air Pollutants] which results in increased expression of CFAP144 mRNA (PMID 38245732)
- [the compound results in increased abundance of Air Pollutants] which results in increased expression of CFAP157 mRNA (PMID 38245732)
- [[Coal results in increased abundance of the compound] which results in increased abundance of Air Pollutants] which results in increased expression of CFAP161 mRNA (PMID 26468118)
- [the compound results in increased abundance of Air Pollutants] which results in increased expression of CFAP161 mRNA (PMID 38245732)
- [the compound results in increased abundance of Air Pollutants] which results in increased expression of CFAP184 mRNA (PMID 38245732)
- [the compound results in increased abundance of Air Pollutants] which results in increased expression of CFAP20 mRNA (PMID 38245732)
- [the compound results in increased abundance of Air Pollutants] which results in increased expression of CFAP206 mRNA (PMID 38245732)
- [the compound results in increased abundance of Air Pollutants] which results in increased expression of CFAP20DC mRNA (PMID 38245732)
- [the compound results in increased abundance of Air Pollutants] which results in increased expression of CFAP210 mRNA (PMID 38245732)
- [the compound results in increased abundance of Air Pollutants] which results in increased expression of CFAP221 mRNA (PMID 38245732)
- [the compound results in increased abundance of Air Pollutants] which results in increased expression of CFAP251 mRNA (PMID 38245732)
- [the compound results in increased abundance of Air Pollutants] which results in increased expression of CFAP263 mRNA (PMID 38245732)
- [the compound results in increased abundance of Air Pollutants] which results in increased expression of CFAP276 mRNA (PMID 38245732)
- [the compound results in increased abundance of Air Pollutants] which results in increased expression of CFAP298 mRNA (PMID 38245732)
- [the compound results in increased abundance of Air Pollutants] which results in increased expression of CFAP299 mRNA (PMID 38245732)
- [the compound results in increased abundance of Air Pollutants] which results in increased expression of CFAP300 mRNA (PMID 38245732)
- [the compound results in increased abundance of Air Pollutants] which results in increased expression of CFAP36 mRNA (PMID 38245732)
- [the compound results in increased abundance of Air Pollutants] which results in increased expression of CFAP43 mRNA (PMID 38245732)
- [[Coal results in increased abundance of the compound] which results in increased abundance of Air Pollutants] which results in increased expression of CFAP45 mRNA (PMID 26468118)
- [the compound results in increased abundance of Air Pollutants] which results in increased expression of CFAP45 mRNA (PMID 38245732)
- [the compound results in increased abundance of Air Pollutants] which results in increased expression of CFAP46 mRNA (PMID 38245732)
- [the compound results in increased abundance of Air Pollutants] which results in increased expression of CFAP47 mRNA (PMID 38245732)
- [the compound results in increased abundance of Air Pollutants] which results in increased expression of CFAP52 mRNA (PMID 38245732)
- [the compound results in increased abundance of Air Pollutants] which results in increased expression of CFAP53 mRNA (PMID 38245732)
- [the compound results in increased abundance of Air Pollutants] which results in increased expression of CFAP54 mRNA (PMID 38245732)
- [the compound results in increased abundance of Air Pollutants] which results in increased expression of CFAP65 mRNA (PMID 38245732)
- [the compound results in increased abundance of Air Pollutants] which results in increased expression of CFAP73 mRNA (PMID 38245732)
- [the compound results in increased abundance of Air Pollutants] which results in increased expression of CFAP77 mRNA (PMID 38245732)
- [the compound results in increased abundance of Air Pollutants] which results in increased expression of CFAP90 mRNA (PMID 38245732)
- [the compound results in increased abundance of Air Pollutants] which results in increased expression of CFAP91 mRNA (PMID 38245732)
- [the compound results in increased abundance of Air Pollutants] which results in increased expression of CFAP92 mRNA (PMID 38245732)
- [the compound results in increased abundance of Air Pollutants] which results in increased expression of CFAP95 mRNA (PMID 38245732)
- [the compound results in increased abundance of Air Pollutants] which results in increased expression of CFAP96 mRNA (PMID 38245732)
- [the compound results in increased abundance of Air Pollutants] which results in increased expression of CFAP97D2 mRNA (PMID 38245732)
- [the compound results in increased abundance of Air Pollutants] which results in decreased expression of CFH mRNA (PMID 38245732)
- [[Coal results in increased abundance of the compound] which results in increased abundance of Air Pollutants] which results in decreased expression of CFL2 mRNA (PMID 26468118)
- [[Coal results in increased abundance of the compound] which results in increased abundance of Air Pollutants] which results in decreased expression of CFTR mRNA (PMID 26468118)
- [the compound results in increased abundance of Air Pollutants] which results in decreased expression of CH25H mRNA (PMID 38245732)
- [the compound results in increased abundance of Air Pollutants] which results in increased expression of CHD9NB mRNA (PMID 38245732)
- [[Coal results in increased abundance of the compound] which results in increased abundance of Air Pollutants] which results in decreased expression of CHM mRNA (PMID 26468118)
- [the compound results in increased abundance of Air Pollutants] which results in decreased expression of CHP2 mRNA (PMID 38245732)
- [the compound results in increased abundance of Air Pollutants] which results in decreased expression of CHRFAM7A mRNA (PMID 38245732)
- [the compound results in increased abundance of Air Pollutants] which results in decreased expression of CHST4 mRNA (PMID 38245732)
- [the compound results in increased abundance of Air Pollutants] which results in increased expression of CHTOP mRNA (PMID 38245732)
- [the compound results in increased abundance of Air Pollutants] which results in decreased expression of CHURC1-FNTB mRNA (PMID 38245732)
- [the compound results in increased abundance of Air Pollutants] which results in increased expression of CIB1 mRNA (PMID 38245732)
- [the compound results in increased abundance of Air Pollutants] which results in increased expression of CIBAR2 mRNA (PMID 38245732)
- [the compound results in increased abundance of Air Pollutants] which results in increased expression of CIMAP1B mRNA (PMID 38245732)
- [the compound results in increased abundance of Air Pollutants] which results in increased expression of CIMAP3 mRNA (PMID 38245732)
- [the compound results in increased abundance of Air Pollutants] which results in increased expression of CIMIP1 mRNA (PMID 38245732)
- [the compound results in increased abundance of Air Pollutants] which results in increased expression of CIMIP2B mRNA (PMID 38245732)
- [the compound results in increased abundance of Air Pollutants] which results in increased expression of CIMIP2C mRNA (PMID 38245732)
- [the compound results in increased abundance of Air Pollutants] which results in increased expression of CIMIP5 mRNA (PMID 38245732)
- [the compound results in increased abundance of Air Pollutants] which results in increased expression of CIMIP6 mRNA (PMID 38245732)
- [the compound results in increased abundance of Air Pollutants] which results in increased expression of CIPC mRNA (PMID 38245732)
- [the compound results in increased abundance of Air Pollutants] which results in increased expression of CKB mRNA (PMID 38245732)
- [the compound results in increased abundance of Air Pollutants] which results in decreased expression of CKLF mRNA (PMID 38245732)
- [[Coal results in increased abundance of the compound] which results in increased abundance of Air Pollutants] which results in increased expression of CLCA1 mRNA (PMID 26468118)
- [the compound results in increased abundance of Air Pollutants] which results in decreased expression of CLDN1 mRNA (PMID 38245732)
- Decitabine inhibits the reaction [the compound results in decreased expression of CLDN23 mRNA] (PMID 21095227)
- [the compound results in increased abundance of Air Pollutants] which results in increased expression of CLDN3 mRNA (PMID 38245732)
- [the compound results in increased abundance of Air Pollutants] which results in increased expression of CLDN4 mRNA (PMID 38245732)
- Decitabine inhibits the reaction [the compound results in decreased expression of CLDN7 mRNA] (PMID 21095227)
- [the compound results in increased abundance of Air Pollutants] which results in decreased expression of CLIC2 mRNA (PMID 38245732)
- [the compound results in increased abundance of Air Pollutants] which results in decreased expression of CLIC3 mRNA (PMID 38245732)
- [the compound results in increased abundance of Air Pollutants] which results in decreased expression of CLIC4 mRNA (PMID 38245732)
- Decitabine inhibits the reaction [the compound results in decreased expression of CLIC6 mRNA] (PMID 21095227)
- [the compound results in increased abundance of Air Pollutants] which results in increased expression of CLK1 mRNA (PMID 38245732)
- [[Coal results in increased abundance of the compound] which results in increased abundance of Air Pollutants] which results in increased expression of CLMN mRNA (PMID 26468118)
- [the compound results in increased abundance of Air Pollutants] which results in increased expression of CLPTM1 mRNA (PMID 38245732)
- [the compound results in increased abundance of Air Pollutants] which results in increased expression of CLTC mRNA (PMID 38245732)
- [the compound results in increased abundance of Air Pollutants] which results in increased expression of CLU mRNA (PMID 38245732)
- [the compound results in increased abundance of Air Pollutants] which results in increased expression of CLUAP1 mRNA (PMID 38245732)
- [the compound results in increased abundance of Air Pollutants] which results in increased expression of CLXN mRNA (PMID 38245732)
- [[Coal results in increased abundance of the compound] which results in increased abundance of Air Pollutants] which results in decreased expression of CMTM4 mRNA (PMID 26468118)
- [the compound results in increased abundance of Air Pollutants] which results in increased expression of CNDP2 mRNA (PMID 38245732)
- [[Coal results in increased abundance of the compound] which results in increased abundance of Air Pollutants] which results in decreased expression of CNIH1 mRNA (PMID 26468118)
- [the compound results in increased abundance of Air Pollutants] which results in increased expression of CNIH2 mRNA (PMID 38245732)
- [the compound results in increased abundance of Air Pollutants] which results in decreased expression of CNIH4 mRNA (PMID 38245732)
- [[Coal results in increased abundance of the compound] which results in increased abundance of Air Pollutants] which results in decreased expression of CNOT7 mRNA (PMID 26468118)
- [the compound results in increased abundance of Air Pollutants] which results in increased expression of CNPPD1 mRNA (PMID 38245732)
- [the compound results in increased abundance of Air Pollutants] which results in decreased expression of COA4 mRNA (PMID 38245732)
- [the compound results in increased abundance of Air Pollutants] which results in increased expression of COG4 mRNA (PMID 38245732)
- [the compound results in increased abundance of Air Pollutants] which results in increased expression of COG8 mRNA (PMID 38245732)
- Decitabine inhibits the reaction [the compound results in decreased expression of COL4A6 mRNA] (PMID 21095227)
- Decitabine inhibits the reaction [the compound results in decreased expression of COL5A2 mRNA] (PMID 21095227)
- [the compound results in increased abundance of Air Pollutants] which results in decreased expression of COL8A1 mRNA (PMID 38245732)
- [[Coal results in increased abundance of the compound] which results in increased abundance of Air Pollutants] which results in decreased expression of COMMD10 mRNA (PMID 26468118)
- Decitabine inhibits the reaction [the compound results in decreased expression of COMMD10 mRNA] (PMID 21095227)
- [[Coal results in increased abundance of the compound] which results in increased abundance of Air Pollutants] which results in decreased expression of COMMD6 mRNA (PMID 26468118)
- [the compound results in increased abundance of Air Pollutants] which results in increased expression of COPB2-DT mRNA (PMID 38245732)
- [the compound results in increased abundance of Air Pollutants] which results in increased expression of COPRS mRNA (PMID 38245732)
- [the compound results in increased abundance of Air Pollutants] which results in increased expression of COQ4 mRNA (PMID 38245732)
- [the compound results in increased abundance of Air Pollutants] which results in increased expression of COQ8B mRNA (PMID 38245732)
- [the compound results in increased abundance of Air Pollutants] which results in decreased expression of COX1 mRNA (PMID 38245732)
- [the compound results in increased abundance of Air Pollutants] which results in decreased expression of COX2 mRNA (PMID 38245732)
- [the compound results in increased abundance of Air Pollutants] which results in decreased expression of COX3 mRNA (PMID 38245732)
- [the compound results in increased abundance of Air Pollutants] which results in decreased expression of COX7B mRNA (PMID 38245732)
- [the compound results in increased abundance of Air Pollutants] which results in decreased expression of COX7C mRNA (PMID 38245732)
- [the compound results in increased abundance of Air Pollutants] which results in decreased expression of COXFA4 mRNA (PMID 38245732)
- [the compound results in increased abundance of Air Pollutants] which results in increased expression of COXFA4L2 mRNA (PMID 38245732)

Compound: Smoke (MeSH D012906)
